MNXR164156: reaction in the MetaNetX namespace

Reaction: GDP + H(+) + an alpha-D-Man-(1->3)-alpha-D-Man-(1->3)-alpha-D-Man-(1->2)-alpha-D-Man-(1->2)-alpha-D-Man-3-O-(Ser/Thr)-[protein] = GDP-alpha-D-mannose + an alpha-D-Man-(1->3)-alpha-D-Man-(1->2)-alpha-D-Man-(1->2)-alpha-D-Man-3-O-(Ser/Thr)-[protein]
Mass and charge balanced.
Compounds:
- GDP (MNXM1103285; chebi:58189), C10H12N5O11P2, charge -3, SMILES NC1=NC2=C(N=CN2[C@@H]2O[C@H](COP(=O)([O-])OP(=O)([O-])[O-])[C@@H](O)[C@H]2O)C(=O)N1
- H(+) (MNXM1; mnx:PROTON), H, charge 1, SMILES [H+]
- an alpha-D-Man-(1->3)-alpha-D-Man-(1->3)-alpha-D-Man-(1->2)-alpha-D-Man-(1->2)-alpha-D-Man-3-O-(Ser/Thr)-[protein] (MNXM743926; metacycM:Man-13-Man-13-Man-12-Man-12-Man-Proteins), C33H54NO27*3, charge 0, SMILES [*]N[C@H](C([*])=O)C([*])O[C@H]1O[C@H](CO)[C@@H](O)[C@H](O)[C@@H]1O[C@H]1O[C@H](CO)[C@@H](O)[C@H](O)[C@@H]1O[C@H]1O[C@H](CO)[C@@H](O)[C@H](O[C@H]2O[C@H](CO)[C@@H](O)[C@H](O[C@H]3O[C@H](CO)[C@@H](O)[C@H](O)[C@@H]3O)[C@@H]2O)[C@@H]1O
- GDP-alpha-D-mannose (MNXM1104188; chebi:57527), C16H23N5O16P2, charge -2, SMILES NC1=NC2=C(N=CN2[C@@H]2O[C@H](COP(=O)([O-])OP(=O)([O-])O[C@H]3O[C@H](CO)[C@@H](O)[C@H](O)[C@@H]3O)[C@@H](O)[C@H]2O)C(=O)N1
- an alpha-D-Man-(1->3)-alpha-D-Man-(1->2)-alpha-D-Man-(1->2)-alpha-D-Man-3-O-(Ser/Thr)-[protein] (MNXM743925; metacycM:Man-13-Man-12-Man-12-Man-Proteins), C27H44NO22*3, charge 0, SMILES [*]N[C@H](C([*])=O)C([*])O[C@H]1O[C@H](CO)[C@@H](O)[C@H](O)[C@@H]1O[C@H]1O[C@H](CO)[C@@H](O)[C@H](O)[C@@H]1O[C@H]1O[C@H](CO)[C@@H](O)[C@H](O[C@H]2O[C@H](CO)[C@@H](O)[C@H](O)[C@@H]2O)[C@@H]1O
EC numbers: 2.4.1

The same reaction in each source database:
- MetaCyc RXN-19017: GDP-alpha-D-mannose + an alpha-D-Man-(1->3)-alpha-D-Man-(1->2)-alpha-D-Man-(1->2)-alpha-D-Man-3-O-(Ser/Thr)-[protein] => an alpha-D-Man-(1->3)-alpha-D-Man-(1->3)-alpha-D-Man-(1->2)-alpha-D-Man-(1->2)-alpha-D-Man-3-O-(Ser/Thr)-[protein] + GDP + H+
